A biochemical reaction

## Equation
N(omega)-Hydroxyarginine + H2O <=> L-Ornithine + Hydroxyurea

## Compounds
  H2O (C00001, H2O)
  L-Ornithine (C00077, C5H12N2O2)
  N(omega)-Hydroxyarginine (C05933, C6H14N4O3)
  Hydroxyurea (C07044, CH4N2O2)

## Substrate-product pairs
  L-Ornithine / N(omega)-Hydroxyarginine (RC00024)
  N(omega)-Hydroxyarginine / Hydroxyurea (RC03181)

## Pathways
  Biosynthesis of various antibiotics (map00998)
  Metabolic pathways (map01100)
  Biosynthesis of secondary metabolites (map01110)

## Modules
  Cycloserine biosynthesis, arginine/serine => cycloserine (M00785)

The reaction described above: N(omega)-hydroxy-L-arginine amidinohydrolase
KEGG reaction R10466

## Enzymes
  Nomega-hydroxy-L-arginine amidinohydrolase (EC 3.5.3.25)

## Orthologs
  Nomega-hydroxy-L-arginine amidinohydrolase (dcsB, K19723)

## Cross-references
  RHEA: 36794
